microRNA: hsa-miR-4451
Species: Homo sapiens
Database: miRTarBase
Content: experimentally tested microRNA to target interactions; genes are those of the organism named

Weak evidence from HITS-CLIP, PMID 19536157 (1):
- PRRC1 (proline rich coiled-coil 1)

Weak evidence from HITS-CLIP, PMID 23313552 (3):
- ADH5 (alcohol dehydrogenase 5 (class III), chi polypeptide)
- AMD1 (adenosylmethionine decarboxylase 1)
- PRSS22 (serine protease 22)

Weak evidence from HITS-CLIP, PMID 23706177 (7):
CPA4 DNAH9 INTS7 MTX3 RAB19 ZFAND4 ZNF578

Weak evidence from HITS-CLIP, PMID 27418678 (7):
EPS8, BRI3BP, ABHD5, RAB11FIP4, POLL, SLC2A11, TRIM13

Weak evidence from PAR-CLIP, PMID 20371350 (8):
DCAF10 EIF1 MRPS18B NUFIP2 TUBD1 ZNF749 ZSWIM1 ZYG11B

Weak evidence from PAR-CLIP, PMID 21572407 (8):
- PARP1 (poly(ADP-ribose) polymerase 1)
- TSC22D2 (TSC22 domain family member 2)
- TRUB1 (TruB pseudouridine synthase family member 1)
- ACVR2B (activin A receptor type 2B)
- MCC (MCC regulator of Wnt signaling pathway)
- ELMOD2 (ELMO domain containing 2)
- CSDE1 (cold shock domain containing E1)
- TOR1AIP2 (torsin 1A interacting protein 2)

Weak evidence from PAR-CLIP, PMID 22012620 (2):
CUL3, DNAL1

Weak evidence from PAR-CLIP, PMID 22100165 (4):
BACH1 ARMH4 RMP64 ZNF562

Weak evidence from PAR-CLIP, PMID 23446348 (13):
- ZNF519 (zinc finger protein 519)
- PAFAH1B2 (platelet activating factor acetylhydrolase 1b catalytic subunit 2)
- NCKIPSD (NCK interacting protein with SH3 domain)
- NFIB (nuclear factor I B)
- FBXW2 (F-box and WD repeat domain containing 2)
- RPL7 (ribosomal protein L7)
- SLC16A10 (solute carrier family 16 member 10)
- TRPV2 (transient receptor potential cation channel subfamily V member 2)
- TPD52 (tumor protein D52)
- GDPD1 (glycerophosphodiester phosphodiesterase domain containing 1)
- NDUFA12 (NADH:ubiquinone oxidoreductase subunit A12)
- ARID3B (AT-rich interaction domain 3B)
- FERRY3 (FERRY endosomal RAB5 effector complex subunit 3)

Weak evidence from PAR-CLIP, PMID 23592263 (53):
SET, THEM6, SLC11A2, CSRP2, OTULINL, NDUFA2, QDPR, RHOBTB3, TUBB2A, COL8A1, ACOT9, NOA1, BRPF1, TNFSF9, ZNF28, HERPUD1, RPS24, LRRC58, MTRF1L, BTF3L4, GNL1, PLXND1, LIMD2, DDX19B, ISCA1,
ATG12, YBX1, TDRKH, MAP2K7, HSPA5, RHD, C1RL, MAPKBP1, FEM1A, VGLL4, AHR, IFRD1, LNPEP, NOM1, GABPB1, MAP3K2, PGM2L1, DISC1, KCTD10, UBE2Q1, METTL1, MAMLD1, BCL7B, PPP1R11, COPS7B,
WASL, RAB40C, SLC16A1

Weak evidence from PAR-CLIP, PMID 24398324 (6):
- H2BC5 (H2B clustered histone 5)
- NPHP3 (nephrocystin 3)
- NSD1 (nuclear receptor binding SET domain protein 1)
- PDE12 (phosphodiesterase 12)
- RNFT1 (ring finger protein, transmembrane 1)
- TMBIM6 (transmembrane BAX inhibitor motif containing 6)

Weak evidence from PAR-CLIP, PMID 26701625 (12):
- C1orf115 (chromosome 1 open reading frame 115)
- RBM18 (RNA binding motif protein 18)
- TPM3 (tropomyosin 3)
- BCL2L1 (BCL2 like 1)
- PABPN1 (poly(A) binding protein nuclear 1)
- ICOSLG (inducible T cell costimulator ligand)
- GPAT4 (glycerol-3-phosphate acyltransferase 4)
- PLD3 (phospholipase D family member 3)
- VPS26B (VPS26 retromer complex component B)
- MYO18A (myosin XVIIIA)
- HOXA7 (homeobox A7)
- CRX (cone-rod homeobox)

Weak evidence from PAR-CLIP, PMID 27292025 (4):
MDM4, AQP6, PDGFB, SERPINA1
